Organism: Homo sapiens
Source: DIANA-TarBase

Experimentally supported targets (34):
AKAP9 ALG2 APOOL ARFGEF3 BAZ1A BCL10 BIRC2 CCNG1 CPLANE1 DESI2 EAF1 FSD1L HNRNPF HNRNPR IDS KPNA5 LRATD2 LRRC1 LRRC42 METTL14 MOB1B NCAM1 PDHX PFN1 RPS25
SAMD8 SETD2 SLC22A5 SLC4A5 SLK SSR1 TPP2 VDAC1 XRCC5

microRNA: hsa-miR-376a-5p
